A drug

Properties:
* Formula: C10H15NO. C4H4O4
* Exact mass: 281.1263
* Mol weight: 281.30

Efficacy:
* Dementia therapeutic agent, Muscarinic acetylcholine receptor M1 agonist

Targets:
* CHRM1

Pathways of the targets:
* Neuroactive ligand-receptor interaction (hsa04080)
* Cholinergic synapse (hsa04725)

Interactions:
* Drug interaction

Class:
* Neuropsychiatric agent
* DG01490  Muscarinic cholinergic receptor agonist

The drug described above: Talsaclidine fumarate (USAN)
KEGG drug D06000

Classification:
* Drug groups > Neuropsychiatric agent > DG01490  Muscarinic cholinergic receptor agonist
* Target-based classification of drugs > G Protein-coupled receptors > Rhodopsin family > Acetylcholine (muscarinic) > CHRM1

Comment:
* Alzheimer's disease treatment

Cross-references:
* CAS: 147025-54-5
* PubChem: 47207658
* LigandBox: D06000
